D-galactonate degradation in Xanthomonas campestris pv. campestris (strain ATCC 33913 / DSM 3586 / NCPPB 528 / LMG 568 / P 25)

Class: Carbohydrate acid metabolism

Sub-pathway: D-glyceraldehyde 3-phosphate and pyruvate from D-galactonate
Step 1 of 3: D-galactonate dehydratase, gene dgoD (XCC1746), UniProt Q8P9V1, EC 4.2.1.6
  D-galactonate = 2-dehydro-3-deoxy-D-galactonate + H2O [RHEA:18649]
  Cofactors: Mg(2+)
  Evidence for the pathway: by sequence model
